Organism: Homo sapiens
Source: CORUM
Cell line: HeLa cells
Purification: coimmunoprecipitation
Reference: PMID 17148574

Subunits (2):
- SNX1 (sorting nexin 1): Sorting nexin-1
- SNX6 (sorting nexin 6): Sorting nexin-6

Complex: SNX complex (SNX1, SNX6)
SNX1 and SNX6 exist in a stable, endosomally associated complex that is required for retromer-mediated retrieval of the cation-independent mannose-6-phosphate receptor.
Functions: retrograde transport, vesicle recycling within Golgi; endosome
